CAMK2B (Homo sapiens): relations recorded in INOH
Pathway Commons derived these pairs by rule from the database's reactions. Any PMIDs belong to those reactions, and may not test the pair. Where INOH names a whole class, such as kinases, every member is listed, tested or not.

CAMK2B changes the state of AKT1 [PMID 13678960, 15996891, 16303314]; AKT2 [PMID 13678960, 15996891, 16303314]; AKT3 [PMID 13678960, 15996891, 16303314].
CAMK2B controls phosphorylation of AKT1 [PMID 15996891, 16303314]; AKT2 [PMID 15996891, 16303314]; AKT3 [PMID 15996891, 16303314].